NFATC3 (nuclear factor of activated T cells 3)
Homo sapiens, TRRUST v2

Content: regulatory links found by sentence-based text mining and checked by hand

Activated targets (2):
- CTSD (cathepsin D): PMID 16219765
- TFF1 (trefoil factor 1): PMID 16219765
